MNXR200514: aldehyde oxygenase (deformylating)

Reaction: heptadecane + 4 an oxidized ferredoxin [iron-sulfur] cluster + formate + H2O = 4 a reduced ferredoxin [iron-sulfur] cluster + 3 H(+) + octadecanal + O2
Mass and charge balanced.
EC numbers: 4.1.99.5 (aldehyde oxygenase (deformylating))

The same reaction in each source database:
- MetaCyc RXN-24059: octadecanal + dioxygen + 4 a reduced ferredoxin [iron-sulfur] cluster + 3 H+ => heptadecane + formate + H2O + 4 an oxidized ferredoxin [iron-sulfur] cluster
